# GDP-L-fucose
KEGG compound C00325
Also called: GDP-beta-L-fucose

[Properties]
- Formula: C16H25N5O15P2
- Exact mass: 589.0822
- Mol weight: 589.34

[Reactions]
- GTP + L-Fucose 1-phosphate <=> Diphosphate + GDP-L-fucose (R01951, EC 2.7.7.30)
- GDP-L-fucose + beta-D-Galactosyl-(1->4)-N-acetyl-beta-D-glucosaminyl-R <=> GDP + beta-D-Galactosyl-(1->4)-[alpha-L-fucosyl-(1->3)]-N-acetyl-D-glucosaminyl-R (R03519, EC 2.4.1.152)
- GDP-L-fucose + beta-D-Galactosyl-R <=> GDP + alpha-L-Fucosyl-1,2-beta-D-galactoside (R04081, EC 2.4.1.69)
- GDP-L-fucose + 1,3-beta-D-Galactosyl-N-acetyl-D-glucosaminyl-R <=> GDP + 1,3-beta-D-Galactosyl-(alpha-1,4-L-fucosyl)-N-acetyl-D-glucosaminyl-R (R04553, EC 2.4.1.65)
- 1,3-beta-D-Galactosyl-N-acetyl-D-glucosaminyl-1,3-beta-D-galactosyl-1,4-D-glucosylceramide + GDP-L-fucose <=> Fuc-alpha1->2Gal-beta1->3GlcNAc-beta1->3Gal-beta1->4Glc-beta1-1'Cer + GDP (R04646)
- Ceramidepentasaccharide + GDP-L-fucose <=> Type A glycolipid + GDP (R05106)
- GDP-L-fucose + NADP+ <=> GDP-4-dehydro-6-deoxy-D-mannose + NADPH + H+ (R05692, EC 1.1.1.271)
- GDP-4-keto-6-L-deoxygalactose + NADPH + H+ <=> GDP-L-fucose + NADP+ (R07060, EC 1.1.1.271)
- GDP-L-fucose + beta-D-Gal-(1->3)-alpha-D-GalNAc-(1->3)-alpha-D-GalNAc-diphospho-ditrans,octacis-undecaprenol <=> GDP + alpha-L-Fuc-(1->2)-beta-D-Gal-(1->3)-alpha-D-GalNAc-(1->3)-alpha-D-GalNAc-diphospho-ditrans,octacis-undecaprenol (R10439, EC 2.4.1.308)
- GDP-L-fucose + beta-D-Galactosyl-(1->4)-N-acetyl-beta-D-glucosaminyl-R <=> GDP + alpha-L-Fucosyl-(1->2)-beta-D-galactosyl-(1->4)-N-acetyl-beta-D-glucosaminyl-R (R11601, EC 2.4.1.344)

[Pathways]
- Fructose and mannose metabolism (map00051)
- Amino sugar and nucleotide sugar metabolism (map00520)
- O-Antigen nucleotide sugar biosynthesis (map00541)
- Metabolic pathways (map01100)
- Biosynthesis of nucleotide sugars (map01250)

[Modules]
- GDP-L-Fuc biosynthesis, L-Fuc => GDP-L-Fuc (M01001)
- GDP-L-Fuc biosynthesis, GDP-Man => GDP-L-Fuc (M01016)

[Networks]
- N-Glycan biosynthesis (nt06015)
- Blood group carbohydrate antigen biosynthesis (nt06035)

[Classification]
- Nucleotide sugars [br08020.html] > Monosaccharides vs nucleotides

[Comment]
- Same as: G10615

[Cross-references]
- PubChem: 3619
- ChEBI: 13332 17009
- PDB-CCD: GFB[PDBj]
- J-GLOBAL: J272.491J
